Xanthosine + Orthophosphate = Xanthine + D-Ribose 1-phosphate ( Purine nucleotides and Nucleosides metabolism )
Source: INOH, through Pathway Commons. Organism: Homo sapiens.
Genes (1): PNP
Small molecules (4): D-Ribose 1-phosphate; Orthophosphate; Xanthine; xanthosine
Pathway Commons derived these pairs by rule from the database's reactions. Any PMIDs belong to those reactions, and may not test the pair. Where INOH names a whole class, such as kinases, every member is listed, tested or not.

Network:
- Each of D-Ribose 1-phosphate, Xanthine is consumed under control of PNP.
- xanthosine is consumed under control of PNP [PMID 6087295, 9305963, 12180982].
- Each of D-Ribose 1-phosphate, Xanthine is used to produce xanthosine.
- xanthosine is used to produce D-Ribose 1-phosphate, Xanthine.
- PNP controls production of D-Ribose 1-phosphate, Xanthine; xanthosine [PMID 6087295, 9305963].
- D-Ribose 1-phosphate reacts with Xanthine.
- Xanthine reacts with D-Ribose 1-phosphate.
- Orthophosphate reacts with xanthosine.